(4S,5R,6R)-5,6-epoxy-4-hydroxy-2-hydroxymethylcyclohex-2-en-1-one (cpd35681) in ModelSEED biochemistry

formula C7H8O4, charge 0, mass 156.138; SMILES O=C1C(CO)=C[C@H](O)[C@H]2O[C@@H]12; InChIKey VTLJDPHPVHSVGR-JHYUDYDFSA-N

Synonyms: (+)-isoepoxydon; (1R,5S,6R)-5-hydroxy-3-(hydroxymethyl)-7-oxabicyclo[4.1.0]hept-3-en-2-one; (4R,5S,6S)-5,6-epoxy-4-hydroxy-2-hydroxymethylcyclohex-2-en-1-one; isoepoxydon

MetaCyc CPD-16723; ChEBI 145109

Consumed in:
- (4S,5R,6R)-5,6-epoxy-4-hydroxy-2-hydroxymethylcyclohex-2-en-1-one => H2O + Gentisate aldehyde (rxn42192)
- NADP + (4S,5R,6R)-5,6-epoxy-4-hydroxy-2-hydroxymethylcyclohex-2-en-1-one <=> NADPH + H+ + 5,6-epoxygentisylquinone (rxn46924)